Organism: Rhizorhabdus wittichii (strain DSM 6014 / CCUG 31198 / JCM 15750 / NBRC 105917 / EY 4224 / RW1) (Sphingomonas wittichii)

Sub-pathway: CoA from (R)-pantothenate
Step 1 of 5: Type III pantothenate kinase, gene coaX (Swit_3000), UniProt A5VAN5, EC 2.7.1.33
  (R)-pantothenate + ATP = (R)-4'-phosphopantothenate + ADP + H(+) [RHEA:16373]
  Cofactors: NH4(+), K(+)
  Location: Cytoplasm
  Function: Catalyzes the phosphorylation of pantothenate (Pan), the first step in CoA biosynthesis.
  Evidence for the pathway: by sequence model
Step 4 of 5: Phosphopantetheine adenylyltransferase, gene coaD (Swit_0023), UniProt A5V280, EC 2.7.7.3
  (R)-4'-phosphopantetheine + ATP + H(+) = 3'-dephospho-CoA + diphosphate [RHEA:19801]
  Cofactors: Mg(2+)
  Location: Cytoplasm
  Function: Reversibly transfers an adenylyl group from ATP to 4'-phosphopantetheine, yielding dephospho-CoA (dPCoA) and pyrophosphate.
  Evidence for the pathway: by sequence model

Pathway: coenzyme A biosynthesis (cofactor biosynthesis) in Rhizorhabdus wittichii (strain DSM 6014 / CCUG 31198 / JCM 15750 / NBRC 105917 / EY 4224 / RW1) (Sphingomonas wittichii).
